Organism: Schizosaccharomyces pombe 972h-

Components:
1. swr1 (Chromatin remodeling protein swr1, UniProt O13682)
2. swc4 (SWR1-complex protein 4, UniProt O14308)
3. vps71 (SWR1 complex subunit vps71, UniProt O59669)
4. swc5 (SWR1-complex protein 5, UniProt O74897)
5. arp6 (Actin-like protein arp6, UniProt O94241)
6. rvb2 (RuvB-like helicase 2, UniProt O94692)
7. act1 (Actin, UniProt P10989)
8. tra2 (NuA4 acetyltransferase complex subunit Tra2, UniProt Q10064)
9. swc3 (SWR1 complex subunit swc3, UniProt Q10210)
10. yaf9 (Protein AF-9 homolog, UniProt Q10319)
11. rvb1 (RuvB-like helicase 1, UniProt Q9C0X6)
12. swc2 (SWR complex protein 2, UniProt Q9P790)
13. alp5 (Actin-related protein 4, UniProt Q9P7X7)
14. msc1 (Multicopy suppressor of chk1 protein 1, UniProt Q9UT79)
15. bdf1 (SWR1 complex bromodomain subunit bdf1, UniProt Q9Y7N0)

EC: 3.6.4.12
Rhea reactions: RHEA:13065
Evidence: biological system reconstruction evidence based on homology evidence used in manual assertion (ECO:0005610)
References: PMID 19915592

Complex: Swr1 chromatin remodelling complex
Complex Portal accession: CPX-26459

ATP-dependent chromatin-remodeling complex. SWR1 replaces the canonical H2A/H2B dimer at nucleosomes flanking histone-depleted regions, such as promoters, with a variant histone H2A.Z/H2B dimer. H2A.Z has been shown to affect the stability of its host nucleosome, higher-order chromatin folding, and recruitment of transcriptional factors.

Gene Ontology: ATP-dependent chromatin remodeler activity (GO:0140658); regulation of DNA-templated transcription (GO:0006355); ATP binding (GO:0005524); nucleosome binding (GO:0031491); Swr1 complex (GO:0000812); chromatin (GO:0000785)